MNXR120886: reaction in the MetaNetX namespace

Reaction: diphosphate (MNXM11) + pyruvate (MNXM23) = H(+) (MNXM1) + phosphoenolpyruvate (MNXM73) + phosphate (MNXM9)
Mass and charge balanced.

The same reaction in each source database:
- MetaCyc RXN-17394: phosphoenolpyruvate + phosphate + H+ = pyruvate + diphosphate
- ModelSEED rxn41564: Phosphate + Phosphoenolpyruvate + H+ = PPi + Pyruvate
